Organism: Shewanella frigidimarina NCIMB 400
Source: RegPrecise 3
Regulator type: Transcription factor
Regulation mode: repressor (activator)
Size: 39 genes in 24 operons
Method: comparative genomics reconstruction; positions are relative to the first gene's start codon

Regulated operons:
- Sfri_0202-Sfri_0203-puiB. Site: TAATGCAAATCATTATCATTT at -48 (score 6). Genes: Sfri_0202: Conserved hypothetical protein; Sfri_0203: Hypothetical protein; puiB (Sfri_0204): Uncharacterized iron-regulated membrane protein, PiuB.
- Sfri_2150. Site: TAATGGTAATCGTTATCATTA at -32 (score 5.6). Genes: Sfri_2150: Two component transcriptional regulator, Winged helix family.
- Sden_3064. Site: AAATGATAATGATTTCTATTT at -90 (score 5.7). Genes: Sden_3064 (Sfri_3717): TonB-dependent receptor.
- Sden_3064. Sites: GATTGATAACGAATCTCAATA at -195 (score 5); GAGTGATAATTATTATCAATT at -168 (score 5.5); TAATGATAATCATTAGCAATA at -91 (score 5.6). Genes: Sden_3064 (Sfri_2549): TonB-dependent receptor.
- Sfri_3875. Site: AAACGAGACTGATTATCATTT at -80 (score 5.3). Genes: Sfri_3875: Hypothetical outer membrane protein.
- bfr2-bfr1. Site: TAATGATAATAGTTATCAATT at -121 (score 6). Genes: bfr2 (Sfri_0957): Bacterioferritin subunit 2; bfr1 (Sfri_0958): Bacterioferritin subunit 1.
- Sfri_4035-Sfri_4034-COG3182. Site: TAATGATAATGGTTTGCATTA at -106 (score 5.6). Genes: Sfri_4035: Conserved hypothetical signal peptide protein, possibly porin; Sfri_4034: FMN-binding domain-containing protein; COG3182 (Sfri_4033): PepSY-associated TM helix domain-containing protein.
- Sfri_4042. Site: AAATGGAAACGCTTCTCATTT at -68 (score 5.4). Genes: Sfri_4042: TonB-dependent siderophore receptor.
- Sfri_2159. Site: TATTGAAAATGATTATCAATG at -30 (score 5.4). Genes: Sfri_2159: Phosphomannomutase (EC 5.4.2.8) clustering with Aga operon.
- Sfri_4031. Site: TAATGAGAACTGTTATCATTT at -46 (score 6). Genes: Sfri_4031: Conserved hypothetical inner membrane protein.
- COG3182-Sfri_2547. Sites: TATTGCTAATGATTATCATTA at -184 (score 5.6); AATTGATAATAATTATCACTC at -107 (score 5.5); TATTGAGATTCGTTATCAATC at -80 (score 5). Genes: COG3182 (Sfri_2548): PepSY-associated TM helix domain-containing protein; Sfri_2547: Conserved hypothetical protein.
- Sfri_0391. Site: AAATGAGAATAGTTTCCATTA at -75 (score 5.7). Genes: Sfri_0391: TonB-dependent siderophore receptor.
- Sfri_2008. Site: AATTGATAACTATTCTCATTA at -116 (score 6). Genes: Sfri_2008: Hypothetical protein.
- Sfri_0611-piuC. Site: AAATGATAATGATTTGTATTT at -103 (score 5.8). Genes: Sfri_0611: TonB-dependent siderophore receptor; piuC (Sfri_0612): Iron-uptake factor PiuC.
- Sfri_0810-Sfri_0811-Sfri_0812. Site: TAATGCGAATCGTTATCAATT at -78 (score 5.6). Genes: Sfri_0810: Hypothetical protein; Sfri_0811: Imelysin peptidase family lipoprotein; Sfri_0812: Protein of unknown function DUF1111.
- feoA-feoB. Site: AACTGAAAACTATTCTCGTTA at -111 (score 5.1). Genes: feoA (Sfri_2617): Ferrous iron transport protein A; feoB (Sfri_2616): Ferrous iron transport protein B.
- omp-Sfri_3224-Sfri_3223-Sfri_3222. Site: GATTGATAATCGTTGTTATTA at -102 (score 5). Genes: omp (Sfri_3225): TonB-dependent siderophore receptor; Sfri_3224: Iron-regulated inner membrane protein; Sfri_3223: Iron-regulated inner membrane protein; Sfri_3222: Iron-regulated membrane protein.
- SO4423.1. Site: TAATGATAATGAATATCATTA at -54 (score 5.9). Genes: SO4423.1 (Sfri_0392): TonB-dependent ferric achromobactin receptor.
- fbpA-fbpB-fbpC. Site: AATTGATAACCATTATCAATT at -67 (score 5.9). Genes: fbpA (Sfri_0636): ABC iron(III) transporter, periplasmic ligand-binding subunit, FbpA; fbpB (Sfri_0637): ABC iron(III) transporter, inner membrane subunit, FbpB; fbpC (Sfri_0638): ABC iron(III) transporter, ATPase subunit, FbpC.
- bfd. Site: CAATGATAACCGTTTTCATTT at -76 (score 5.7). Genes: bfd (Sfri_3324): Bacterioferritin-associated ferredoxin.
- Sfri_3851. Site: AAATGAGAATAATTATCAAAA at -309 (score 5.8). Genes: Sfri_3851: TonB-dependent siderophore receptor.
- Sfri_2440. Site: TTATGATAATCATTATCATTC at -52 (score 5.6). Genes: Sfri_2440: TonB-dependent receptor.
- Sfri_3717. Site: AAATGATAATGATTTCTATTT at -90 (score 5.7). Genes: Sfri_3717: TonB-dependent siderophore receptor.
- Sfri_2549. Sites: GATTGATAACGAATCTCAATA at -195 (score 5); GAGTGATAATTATTATCAATT at -168 (score 5.5); TAATGATAATCATTAGCAATA at -91 (score 5.6). Genes: Sfri_2549: TonB-dependent siderophore receptor.

Regulon: Fur regulon
Biological process: Iron homeostasis
Effector: Iron ion, (Fe2+)
Regulator family: FUR
Regulator locus tag: Sfri_2338
Regulog: Fur - Shewanellaceae
